LGR5: innate immunity interactions
Curated in InnateDB. Organism: Homo sapiens.

- SP1 interacts with LGR5 (physical association; LGR5 dna). chromatin immunoprecipitation assay, epithelial cell, embryonic kidney cell line, PMID 28219935